Pathway figure: Effect of palmitoylation on the TLR pathway
Paper: Protein palmitoylation: an emerging regulator of inflammatory signaling and diseases. Rong Chen, et al. Front Immunol. 2025;16(NA). PMC12433868, F1
Text mining of the figure suggests these Homo sapiens genes: CD36, TLR4, TLR10, TLR5, TLR2, LYN, ZDHHC6, TLR7, MYD88, IRAK4, IRAK1, TRAF6, TRAF3, TBK1, IRF3, FASN, TAB2, TAB1, UNC93B1, ZDHHC3, TLR9

Caption: Effect of palmitoylation on the TLR pathway. TLR2, 5, 7, 9, and 10 are palmitoylated, critically regulating their membrane localization, trafficking, and downstream signaling. The palmitoylation of TLR2 by ZDHHC2, 3, 6, 7, and 15 is necessary for its full activation and NF-κB signaling. Palmitoylation of TLR9 by ZDHHC3 in the Golgi facilitates its endosomal trafficking and is followed by depalmitoylation by PPT1, which releases TLR9 from UNC93B1 for signaling. DJ-1 protein palmitoylation promotes DJ-1 translocation to lipid rafts, which contributes to TLR4 endocytosis to inhibit its activation. Palmitoylated proteins on the exosome surface of human breast cancer cells activate the pro-inflammatory signaling pathway of TLR2. Lyn kinase palmitoylation upon LPS stimulation negatively regulates TLR4 signaling. MYD88 palmitoylation enhances IRAK4 recruitment and downstream NF-κB activation, a process supported by both de novo fatty acid synthesis and CD36-mediated exogenous fatty acid uptake.TLR, toll-like receptor; ZDHHC, zinc finger DHHC domain-containing protein; PPT1, palmitoyl-protein thioesterase 1, TRAM, trif-related adapter molecule; TRIF, TIR domain-containing adapter inducing IFNβ; TRAF, tumor necrosis factor receptor associated factor; TBK1, TANK-binding kinase 1, IRF3, interferon regulatory factor3; MYD88, myeloid differentiation primary response protein 88; IRAK, interleukin-1 receptor-associated kinase; TAK1, transforming growth factor-β-activated protein kinase 1; TAB1, TAK1-binding protein; MAPK, MAP kinases; AP-1, activating protein-1; IFN, Interferon; NF-κB, nuclear factor κB; LPS, lipopolysaccharide; Ub, ubiquitin; FA, fatty acid
